L-rhamnose metabolism in Agrobacterium fabrum (strain C58 / ATCC 33970) (Agrobacterium tumefaciens (strain C58))

Class: Carbohydrate metabolism

Member: L-rhamnose mutarotase, gene rhaM (Atu3491), UniProt A9CFA8, EC 5.1.3.32
  alpha-L-rhamnose = beta-L-rhamnose [RHEA:25584]
  Location: Cytoplasm
  Evidence for the pathway: by sequence model
